Plpbp (MGI:MGI:1891207)
GO-CAM causal activity model. Organism: Mus musculus.

Other statements:
- Plpbp (located in mitochondrion) [PMID 18614015]